EC 3.5.1.26: N4-(beta-N-acetylglucosaminyl)-L-asparaginase (BRENDA) (part 3 of 3)
Reaction: N4-(beta-N-acetyl-D-glucosaminyl)-L-asparagine + H2O = N-acetyl-beta-D-glucosaminylamine + L-aspartate

Temperature optimum:
- 37 assay at; Elizabethkingia miricola [Sui 2014]
- 37 °C; Asobara tabida [Vinchon 2010]
- 37 °C (assay at); Homo sapiens [Saarela 2004a, Risley 2001b, Pande 2019]

Temperature range:
- 37-56 °C (enhanced activity at 56°C); Homo sapiens [Rip 1992]

pH stability:
- 5 (45% activity); Rattus sp. [Mahadevan 1967]
- 6 (stable above); Sus scrofa [Kohno 1972]
- 8.6 (rapid fall in activity); Rattus sp. [Mahadevan 1967]

Thermal stability:
- 37 °C (stable for 16 h at pH 7.6); Rattus sp. [Mahadevan 1967]
- 60 °C (95% loss of activity within 60 min); Homo sapiens [Kaartinen 1991a]
- 60 °C (retaining 90% of its initial activity after 1 h); Homo sapiens [McGovern 1983]
- 65-70 °C (denaturation); Spodoptera frugiperda [Liu 1996]
- 65-80 °C (irreversible inactivation); Gallus gallus, Mus musculus, Homo sapiens, Sus scrofa, Bos taurus, Rattus sp. [Tollersrud 1992]

Stability:
- glycine inhibits autoproteolysis reaction; Elizabethkingia meningoseptica [Cui 1999]
- stabilized by its substrate Asn-GlcNAc; Sus scrofa [Kohno 1972]
- stable at higher pH values, stable in the presence of SDS; Gallus gallus, Mus musculus, Homo sapiens, Sus scrofa, Bos taurus, Rattus sp. [Tollersrud 1992]

Storage:
- -20°C, 0.02 M phosphate buffer, pH 7.0, invariably stable; Sus scrofa [Kohno 1972]
- -20°C, 1.5 years; Rattus sp. [Mahadevan 1967]
- -20°C, 3 months; Gallus gallus [Tarentino 1969]
- -20°C, 30% glycerol, several months; Homo sapiens [Kaartinen 1991b]

Crystal structure:
- D151N mutant AGA precursor, complexed with glycine and without glycine; Elizabethkingia meningoseptica [Qian 2003]
- hanging drop vapor diffusion technique, 1.9 A resolution, precursor and autoprocessed enzymes; Elizabethkingia meningoseptica [Cui 1999]
- mutant with lower turnover number to be able to get a crystal with natural substrate in complex; Elizabethkingia meningoseptica [Wang 2007]
- purified recombinant enzyme mutant T203I free and in complex with N4-(beta-N-acetylglucosaminyl)-L-asparagine, hanging drop vapor diffusion technique, mixing of 2mg/ml protein solution with reservoir oslution containing 0.2 M NaCl, 0.1 M bis-Tris, pH 6.5, and 25% PEG 3350, cryoprotection in solution containing 100 mM Tris-HCl, pH 8.0, and 20% glycerol, X-ray diffraction structure determination and analysis, molecular replacement using the structure of the wild-type enzyme (PDB ID 2GAW) as the starting model; Homo sapiens [Pande 2018]
- purified recombinant enzyme mutant T99K free and in complex with substrate N4-(beta-N-acetylglucosaminyl)-L-asparagine, hanging drop vapor diffusion technique, mixing of 2mg/ml protein solution with reservoir oslution containing 0.2 M NaCl, 0.1 M bis-Tris, pH 6.5, and 25% PEG 3350, cryoprotection in solution containing 100 mM Tris-HCl, pH 8.0, and 20% glycerol, X-ray diffraction structure determination and analysis at 1.5 A resolution, molecular replacement using the structure of the wild-type enzyme (PDB ID 2GAW) as the starting model; Homo sapiens [Pande 2019]
- purified recombinant mutant G172D enzyme precursor in presence of L-aspartic acid beta-hydroxamate, X-ray diffraction structure determination and analysis at 2.1 A resolution. Structures of the precursor and the mature form are found in a single crystal; Elizabethkingia miricola [Sui 2014]

Cloning:
- DNA sequence determination and analysis, overexpression of mutant L15R in BHK and COS-1 cells, low expression level in endoplasmic reticulum, the recombinant active enzyme does not reach the lysosomes; Homo sapiens [Saarela 2004b]
- expression in COS cells; Homo sapiens [Saarela 1998, Tikkanen 1996, Park 1996]
- expression in COS-1 cells and in BHK-21 cells; Homo sapiens [Saarela 2004a]
- expression in Escherichia coli; Elizabethkingia meningoseptica [Cui 1999]
- expression in NIH-3T3 cells; Homo sapiens [Noronkoski 1997]
- gene AGA, DNA and amino acid sequence determination and analysis, genomic organization of Aurelia gene AGA and exon-intron structure, molecular phylogenetic analysis based on the nucleotide sequences of N-terminal nucleophile (Ntn)_asparaginase_2_like superfamily genes, quantitative real-time PCR enzyme expresssion analysis; Aurelia aurita [Banning 2017]
- gene AGA, DNA and amino acid sequence determination and analysis, sequence comparisons with human enzyme and Asobara tabida enzyme; Leptopilina heterotoma [Coulette 2017]
- gene AGA, DNA and amino acid sequence determination and analysis, sequence comparisons with human enzyme and Leptopilina heterotoma enzyme; Asobara tabida [Coulette 2017]
- gene AGA, genotyping, recombinant expression of codon-optimized genes encoding enzyme variants S149 and T149 in HEK-293T and HeLa cells, the Thr149 variant exhibits a slightly higher expression level than the Ser149 variant. Recombinant expression of AGA variants in transgenic patient fibroblasts, both wild-type and AGUFin-major mutant type. The transfection with the AGA variants improves the lysosomal morphology in AGU fibroblasts, low transfection efficiency; Homo sapiens [Banning 2017]
- recombinant expression of wild-type and mutant enzymes; Elizabethkingia miricola [Sui 2014]

Purification:
- near homogeneity; Gallus gallus, Sus scrofa [Tarentino 1969, Tanaka 1973]
- near homogeneity, 3step chromatography techniques; Elizabethkingia meningoseptica [Tarentino 1993]
- partial; Gallus gallus, Mus musculus, Homo sapiens, Sus scrofa, Bos taurus, Rattus sp. [Tollersrud 1992]
- recombinant wild-type and mutant enzymes, the latter as single-chain precursors; Elizabethkingia miricola [Sui 2014]
- to homogeneity for liver enzyme; Homo sapiens [Dugal 1977b]
- to homogeneity, chromatography techniques; Spodoptera frugiperda, Homo sapiens, Rattus sp., Sus scrofa [Liu 1996, Tikkanen 1996, Rip 1992, Kaartinen 1991a, Kaartinen 1991b, Halila 1991, McGovern 1983, Dugal 1977a, Mahadevan 1967, Kohno 1972]
- to homogeneity, recombinant enzyme; Homo sapiens [Noronkoski 1997]

Application:
- diagnostics (elevation of plasma aspartylglucosaminidase is a useful marker for the congenital disorders of glycosylation type I, CDG I); Homo sapiens [Jackson 2005]
- diagnostics (marker for the diagnosis of glycosylation type I (CDG-I)); Homo sapiens [Mills 2006]
- medicine (a high dose enzyme replacement therapy with glycosylasparaginase in newborn aspartylglycosaminuria mice is up to 2fold more effective in reducing the amount of the accumulated storage material from the brain tissue than enzyme replacement therapy in adult aspartylglycosaminuria animals); Mus musculus [Dunder 2010]
- medicine (deficient AGA activity results in a lysosomal storage disease, aspartylglucosaminuria, resulting in progressive neurodegeneration, most of disease-causing mutations lead to defective molecular maturation of AGA); Homo sapiens [Saarela 2004a]
- medicine (diagnosis of aspartylglycosaminuria in urine samples); Homo sapiens [Kaartinen 1991a]
- medicine (enzyme deficiency or its absence gives rise to aspartylglycosaminuria, an autosomal recessive inherited disorder that results in the accumulation of glycoasparagines in lysosomes, most common disorder of glycoprotein metabolism); Homo sapiens [Risley 2001b]
- medicine (enzyme deficiency or its absence gives rise to aspartylglycosaminuria, the most common disorder of glycoprotein metabolism); Homo sapiens [Risley 2001a]
- medicine (fluorometric assay in blood samples allows specific detection of the enzyme defect in aspartylglycosaminuria patients); Homo sapiens [Mononen 1994]
- medicine (human glycosylasparaginase is a potential anticancer agent to induce apoptosis in L-asparagine-dependent cancer cells); Homo sapiens [Kelo 2009]
- medicine (use of codon-optimized AGA may be beneficial for the therapy options in treatment of the lysosomal storage disorder aspartylglucosaminuria (AGU)); Homo sapiens [Banning 2017]

Names used:
- belongs to the N-terminal nucleophile hydrolase superfamily; Homo sapiens [Saarela 2004a]
- member of the N-terminal nucleophile hydrolases; Elizabethkingia meningoseptica [Qian 2003]
- 1-aspartamido-beta-N-acetylglucosamine amidohydrolase; Homo sapiens [Dugal 1978, Dugal 1977a]
- 4-L-aspartylglucosylamine amido hydrolase; Sus scrofa [Tanaka 1973]
- AGA; Homo sapiens, Asobara tabida, Mus musculus, Aurelia aurita, Leptopilina heterotoma [Saarela 2004b, Jackson 2005, Vinchon 2010, Dunder 2010, Pande 2018, Banning 2017, Coulette 2017]
- amidase-1; Sus scrofa [Kohno 1972]
- amidase-2; Sus scrofa [Kohno 1972]
- amidase-3; Sus scrofa [Kohno 1972]
- aspartylglucosaminidase; Homo sapiens, Asobara tabida, Aurelia aurita, Leptopilina heterotoma [Saarela 2004b, Jackson 2005, Mills 2006, Vinchon 2010, Kelo 2009, Pande 2018, Banning 2017, Coulette 2017]
- AtAGA; Asobara tabida [Coulette 2017]
- GA; Homo sapiens, Elizabethkingia meningoseptica [Risley 2001b, Qian 2003]
- glycoasparaginase; Homo sapiens [Kaartinen 1991a, Kaartinen 1991b]
- glycosylasparaginase; Homo sapiens, Spodoptera frugiperda, Elizabethkingia meningoseptica, Asobara tabida, Mus musculus, Flavobacterium sp., Elizabethkingia miricola [Noronkoski 1997, Liu 1996, Mononen 1994, Tarentino 1993, Risley 2001a, Risley 2001b, Qian 2003, Wang 2007, Vinchon 2010, Dunder 2010, Kelo 2009, Wang 2010, Sui 2014, Pande 2018, Pande 2019]
- LhAGA; Leptopilina heterotoma [Coulette 2017]

Organism:
- Elizabethkingia miricola Q47898 [Sui 2014]

References:
[Noronkoski 1997] Noronkoski, T.; Stoineva, I.B.; Petkov, D.D.; Mononen, I. Recombinant human glycosylasparaginase catalyzes hydrolysis of L-asparagine (1997), FEBS Lett., 412, 149-152.
[Saarela 1998] Saarela, J.; Laine, M.; Tikkanen, R.; Oinonen, C.; Jalanko, A.; Rouvinen, J.; Peltonen, L. Activation and oligomerization of aspartylglucosaminidase (1998), J. Biol. Chem., 273, 25320-25328.
[Cui 1999] Cui, T.; Liao, P.H.; Guan, C.; Guo, H.C. Purification and crystallization of precursors and autoprocessed enzymes of Flavobacterium glycosylasparaginase: an N-terminal nucleophile hydrolase (1999), Acta Crystallogr. Sect. D, 55, 1961-1964.
[Liu 1996] Liu, Y.; Dunn, G.S.; Aronson, N.N. Purification, biochemistry and molecular cloning of an insect glycosylasparaginase from Spodoptera frugiperda (1996), Glycobiology, 6, 527-536.
[Tikkanen 1996] Tikkanen, R.; Riikonen, A.; Oinonen, C.; Rouvinen, J.; Peltonen, L. Functional analyses of active site residues of human lysosomal aspartylglucosaminidase: implications for catalytic mechanism and autocatalytic activation (1996), EMBO J., 15, 2954-2960.
[Park 1996] Park, H.; Vettese-Dadey, M.; Aronson, N.N. Glycosylation and phosphorylation of lysosomal glycosylasparaginase (1996), Arch. Biochem. Biophys., 328, 73-77.
[Mononen 1994] Mononen, I.; Mononen, T.; Ylikangas, P.; Kaartinen, V.; Savolainen, K. Enzymatic diagnosis of aspartylglycosaminuria by fluorometric assay of glycosylasparaginase in serum, plasma, or lymphocytes (1994), Clin. Chem., 40, 385-388.
[Tarentino 1993] Tarentino, A.L.; Plummer, T.H. The first demonstration of a prokaryotic glycosylasparaginase (1993), Biochem. Biophys. Res. Commun., 197, 179-186.
[Rip 1992] Rip, J.W.; Coulter-Mackie, M.B.; Rupar, C.A.; Gordon, B.A. Purification and structure of human liver aspartylglucosaminidase (1992), Biochem. J., 288, 1005-1010.
[Tollersrud 1992] Tollersrud, O.K.; Aronson, N. Comparison of liver glycosylasparaginases from six vertebrates (1992), Biochem. J., 282, 891-897.
[Kaartinen 1991a] Kaartinen, V. Glycoasparaginase in human urine (1991), Biochim. Biophys. Acta, 1097, 28-30.
[Kaartinen 1991b] Kaartinen, V.; Williams, J.C.; Tomich, J.; Yates, J.R.; Hood, L.E.; Mononen, I. Glycosasparaginase from human leukocytes (1991), J. Biol. Chem., 266, 5860-5869.
[Halila 1991] Halila, R.; Baumann, M.; Ikonen, E.; Enomaa, N.; Peltonen, L. Human leucocyte aspartylglucosaminidase (1991), Biochem. J., 276, 251-256.
[McGovern 1983] McGovern, M.M.; Aula, P.; Desnick, R.J. Purification and properties of human hepatic aspartylglucosaminidase (1983), J. Biol. Chem., 258, 10743-10747.
[Dugal 1978] Dugal, B. Effect of different compounds on 1-aspartamido-beta-N-acetylglucosamine amidohydrolase from human liver (1978), Biochem. J., 171, 799-802.
[Dugal 1977a] Dugal, B.; Stromme, J. Purification and some properties of 1-aspartamido-beta-N-acetylglucosamine amidohydrolase from human liver (1977), Biochem. J., 165, 497-502.
[Dugal 1977b] Dugal, B. Measurement of 1-aspartamido-beta-N-acetylglucosamine amidohydrolase activity in human tissues (1977), Biochem. J., 163, 9-14.
[Tarentino 1969] Tarentino, A.I.; Maley, F. The purification and properties of a beta-aspartyl N-acetylglucosylamine amidohydrolase from hen oviduct (1969), Arch. Biochem. Biophys., 130, 295-303.
[Mahadevan 1967] Mahadevan, S.; Tappel, A.L. beta-Aspartylglucosylamine amido hydrolase of rat liver and kidney (1967), J. Biol. Chem., 242, 4568-4578.
[Tanaka 1973] Tanaka, M.; Kohno, M.; Yamashina, I. Specificity studies of 4-L-aspartylglycosylamine amido hydrolase (1973), J. Biochem., 73, 1285-1289.
[Kohno 1972] Kohno, M.; Yamashina, I. Purification and properties of 4-L-aspartylglycosylamine amidohydrolase from hog kidney (1972), Biochim. Biophys. Acta, 258, 600-617.
[Risley 2001a] Risley, J.M.; Huang, D.H.; Kaylor, J.J.; Malik, J.J.; Xia, Y.Q.; York, W.M. Glycosylasparaginase activity requires the alpha-carboxyl group, but not the alpha-amino group, on N(4)-(2-acetamido-2-deoxy-beta-D-glucopyranosyl)-L-asparagine (2001), Arch. Biochem. Biophys., 391, 165-170.
[Saarela 2004a] Saarela, J.; Oinonen, C.; Jalanko, A.; Rouvinen, J.; Peltonen, L. Autoproteolytic activation of human aspartylglucosaminidase (2004), Biochem. J., 378, 363-371.
[Risley 2001b] Risley, J.M.; Huang, D.H.; Kaylor, J.J.; Malik, J.J.; Xia, Y.Q. Glycosylasparaginase inhibition studies: competitive inhibitors, transition state mimics, noncompetitive inhibitors (2001), J. Enzyme Inhib., 16, 269-274.
[Qian 2003] Qian, X.; Guan, C.; Guo, H.C. A dual role for an aspartic acid in glycosylasparaginase autoproteolysis (2003), Structure, 11, 997-1003.
[Saarela 2004b] Saarela, J.; von Schantz, C.; Peltonen, L.; Jalanko, A. A novel aspartylglucosaminuria mutation affects translocation of aspartylglucosaminidase (2004), Hum. Mutat., 24, 350-351.
[Jackson 2005] Jackson, M.; Clayton, P.; Grunewald, S.; Keir, G.; Mills, K.; Mills, P.; Winchester, B.; Worthington, V.; Young, E. Elevation of plasma aspartylglucosaminidase is a useful marker for the congenital disorders of glycosylation type I (CDG I) (2005), J. Inherit. Metab. Dis., 28, 1197-1198.
[Wang 2007] Wang, Y.; Guo, H.C. Crystallographic snapshot of a productive glycosylasparaginase-substrate complex (2007), J. Mol. Biol., 366, 82-92.
[Mills 2006] Mills, K.; Mills, P.; Jackson, M.; Worthington, V.; Beesley, C.; Mann, A.; Clayton, P.; Grunewald, S.; Keir, G.; Young, L.; Langridge, J.; Mian, N.; Winchester, B. Diagnosis of congenital disorders of glycosylation type-I using protein chip technology (2006), Proteomics, 6, 2295-2304.
[Vinchon 2010] Vinchon, S.; Moreau, S.J.; Drezen, J.M.; Prevost, G.; Cherqui, A. Molecular and biochemical analysis of an aspartylglucosaminidase from the venom of the parasitoid wasp Asobara tabida (Hymenoptera: Braconidae) (2010), Insect Biochem. Mol. Biol., 40, 38-48.
[Dunder 2010] Dunder, U.; Valtonen, P.; Kelo, E.; Mononen, I. Early initiation of enzyme replacement therapy improves metabolic correction in the brain tissue of aspartylglycosaminuria mice (2010), J. Inherit. Metab. Dis., 33, 611-617.
[Kelo 2009] Kelo, E.; Noronkoski, T.; Mononen, I. Depletion of L-asparagine supply and apoptosis of leukemia cells induced by human glycosylasparaginase (2009), Leukemia, 23, 1167-1171.
[Wang 2010] Wang, Y.; Guo, H.C. Crystallographic snapshot of glycosylasparaginase precursor poised for autoprocessing (2010), J. Mol. Biol., 403, 120-130.
[Sui 2014] Sui, L.; Lakshminarasimhan, D.; Pande, S.; Guo, H.C. Structural basis of a point mutation that causes the genetic disease aspartylglucosaminuria (2014), Structure, 22, 1855-1861.
[Pande 2018] Pande, S.; Bizilj, W.; Guo, H.C. Biochemical and structural insights into an allelic variant causing the lysosomal storage disorder - aspartylglucosaminuria (2018), FEBS Lett., 592, 2550-2561 .
[Banning 2017] Banning, A.; Koenig, J.F.; Gray, S.J.; Tikkanen, R. Functional analysis of the Ser149/Thr149 variants of human aspartylglucosaminidase and optimization of the coding sequence for protein production (2017), Int. J. Mol. Sci., 18, 706 .
[Coulette 2017] Coulette, Q.; Lemauf, S.; Colinet, D.; Prevost, G.; Anselme, C.; Poirie, M.; Gatti, J.L. Biochemical characterization and comparison of aspartylglucosaminidases secreted in venom of the parasitoid wasps Asobara tabida and Leptopilina heterotoma (2017), PLoS ONE, 12, e0181940 .
[Pande 2019] Pande, S.; Guo, H.C. The T99K variant of glycosylasparaginase shows a new structural mechanism of the genetic disease aspartylglucosaminuria (2019), Protein Sci., 28, 1013-1023 .